Organism: Nonlabens dokdonensis (strain DSM 17205 / KCTC 12402 / DSW-6) (Donghaeana dokdonensis)

Member: 1-hydroxycarotenoid 3,4-desaturase, gene crtD (DDD_2394), UniProt L7WC64, EC 1.3.99.27
  rhodopin + A = (3E)-3,4-didehydrorhodopin + AH2 [RHEA:30919]
  1'-hydroxy-gamma-carotene + A = 1'-hydroxytorulene + AH2 [RHEA:59332]
  1-hydroxy-all-trans-1,2-dihydro-neurosporene + A = demethylspheroidene + AH2 [RHEA:59336]
  1,1'-dihydroxy-1,1',2,2'-tetrahydroneurosporene + A = 1'-hydroxy-demethylspheroidene + AH2 [RHEA:59340]
  1,1'-dihydroxy-1,1',2,2'-tetrahydrolycopene + A = 1,1'-dihydroxy-3,4-didehydro-1,2-dihydrolycopene + AH2 [RHEA:59444]
  Evidence for the pathway: by sequence model

Pathway: Carotenoid biosynthesis in Nonlabens dokdonensis (strain DSM 17205 / KCTC 12402 / DSW-6) (Donghaeana dokdonensis).
